Organism: Streptococcus suis (strain 05ZYH33)

Sub-pathway: CoA from (R)-pantothenate
Step 1 of 5: Pantothenate kinase, gene coaA (SSU05_1088), UniProt A4VVB5, EC 2.7.1.33
  (R)-pantothenate + ATP = (R)-4'-phosphopantothenate + ADP + H(+) [RHEA:16373]
  Location: Cytoplasm
  Evidence for the pathway: by sequence model
Step 4 of 5: Phosphopantetheine adenylyltransferase, gene coaD (SSU05_1680), UniProt A4VX07, EC 2.7.7.3
  (R)-4'-phosphopantetheine + ATP + H(+) = 3'-dephospho-CoA + diphosphate [RHEA:19801]
  Cofactors: Mg(2+)
  Location: Cytoplasm
  Function: Reversibly transfers an adenylyl group from ATP to 4'-phosphopantetheine, yielding dephospho-CoA (dPCoA) and pyrophosphate.
  Evidence for the pathway: by sequence model

Pathway: coenzyme A biosynthesis (cofactor biosynthesis) in Streptococcus suis (strain 05ZYH33).
